Drug: Technetium Tc 99m tetrofosmin (USP)
KEGG drug D06050
Also called: Technetium (99mTc) tetrofosmin; Tetrofosmin 99mTc-complex

Efficacy
* Radioactive agent

Pathways of the targets
* map
* Bile secretion

Classification
* Therapeutic category of drugs in Japan > 4  Agents affecting cellular function > 43  Radioactive drugs > 430  Radioactive drugs > 4300  Radioactive drugs
* Anatomical Therapeutic Chemical (ATC) classification > V VARIOUS > V09 DIAGNOSTIC RADIOPHARMACEUTICALS > V09G CARDIOVASCULAR SYSTEM > V09GA Technetium (99mTc) compounds > V09GA02 Technetium (99mTc) tetrofosmin

Comment
* Component of Myoview kit (TN)
* Therapeutic category:
* ATC code:

Cross-references
* CAS:
* 127455-27-0
* PubChem:
* » Japanese version   » Back
